Nodal (MGI:MGI:97359)
Organism: Mus musculus
Type: Gene Ontology causal activity model

Annotated activities:
- Nodal acts causally upstream of or within positive regulation of transcription by RNA polymerase II (input Mixl1) [genetic interaction: PMID 17568773]
- Nodal acts causally upstream of or within tissue morphogenesis [mutant phenotype: PMID 11311163]
- Nodal acts causally upstream of or within mesoderm formation [mutant phenotype: PMID 11311163]
- Nodal acts causally upstream of or within transforming growth factor beta receptor signaling pathway (part of primitive streak formation) [mutant phenotype: PMID 14511481]
- Nodal acts causally upstream of or within lung development [mutant phenotype: PMID 11311163]
- Nodal acts causally upstream of or within in utero embryonic development [mutant phenotype: PMID 11311163]
- Nodal acts causally upstream of or within anterior/posterior axis specification [mutant phenotype: PMID 11311163]
- Nodal acts causally upstream of or within anterior/posterior pattern specification [mutant phenotype: PMID 11311163]
- Nodal acts causally upstream of or within negative regulation of cell development [mutant phenotype: PMID 23034635]
- Nodal acts causally upstream of or within embryonic cranial skeleton morphogenesis [mutant phenotype: PMID 11311163]
- Nodal acts causally upstream of or within inhibition of neuroepithelial cell differentiation (occurs in embryo ectoderm) [mutant phenotype: PMID 16678814]
- Nodal acts causally upstream of or within negative regulation of transcription by RNA polymerase II (occurs in trophoblast cell; input Prl3d1) [direct assay: PMID 11456449]
- Nodal acts causally upstream of or within formation of anatomical boundary [mutant phenotype: PMID 11311163]
- Nodal acts causally upstream of or within anterior/posterior pattern specification (occurs in brain) [genetic interaction: PMID 16496285]
- Nodal acts causally upstream of or within endoderm development [mutant phenotype: PMID 11311163]
- Nodal acts causally upstream of or within floor plate morphogenesis [mutant phenotype: PMID 11311163]
- Nodal acts causally upstream of or within mesendoderm development [mutant phenotype: PMID 14511481]
- Nodal acts causally upstream of or within anterior/posterior pattern specification (occurs in embryo) [mutant phenotype: PMID 15004567]
- Nodal acts causally upstream of or within embryonic process involved in female pregnancy [mutant phenotype: PMID 11456449]
- Nodal acts causally upstream of or within stem cell population maintenance (occurs in embryo; acts on population of epiblast cell) [mutant phenotype: PMID 16678814]
- Nodal acts causally upstream of or within neural fold formation [mutant phenotype: PMID 11311163]
- Nodal acts causally upstream of or within heart development [mutant phenotype: PMID 11311163]
- Nodal acts causally upstream of or within trophectodermal cellular morphogenesis (occurs in placenta) [mutant phenotype: PMID 11456449]
- Nodal acts causally upstream of or within anterior/posterior pattern specification (occurs in tail neural tube) [genetic interaction: PMID 16496285]
- Nodal acts causally upstream of or within embryonic placenta development (results in development of placenta) [mutant phenotype: PMID 11456449]
- Nodal acts causally upstream of or within positive regulation of cell population proliferation [mutant phenotype: PMID 15004567]
- Nodal acts causally upstream of or within brain development [mutant phenotype: PMID 11311163]
- Nodal acts causally upstream of or within axial mesodermal cell fate specification [mutant phenotype: PMID 14511481]
- Nodal acts causally upstream of or within stem cell population maintenance (occurs in mural trophectoderm; acts on population of trophoblast cell) [genetic interaction: PMID 15505202]
- Nodal acts causally upstream of or within nervous system development [mutant phenotype: PMID 11311163]
- Nodal acts causally upstream of or within anatomical structure formation involved in morphogenesis (results in formation of anatomical entity primitive streak) [mutant phenotype: PMID 7924997]
- Nodal acts causally upstream of or within maternal process involved in parturition [mutant phenotype: PMID 22378764]
- Nodal acts causally upstream of or within maternal placenta development [mutant phenotype: PMID 22378764]
- Nodal acts causally upstream of or within embryonic heart tube development [mutant phenotype: PMID 11311163]
- Nodal acts causally upstream of or within regulation of signal transduction [direct assay: PMID 17936261]
- Nodal acts causally upstream of or within digestive system development [mutant phenotype: PMID 11311163]
- Nodal acts causally upstream of or within epiblast cell-extraembryonic ectoderm cell signaling [mutant phenotype: PMID 14511481]
- Nodal acts causally upstream of or within negative regulation of transcription by RNA polymerase II (occurs in trophoblast cell; input Junb) [direct assay: PMID 11456449]
- Nodal acts causally upstream of or within cell migration involved in gastrulation (occurs in embryo) [direct assay: PMID 15004567]
- Nodal acts causally upstream of or within embryonic pattern specification [mutant phenotype: PMID 11311163]
- Nodal acts causally upstream of or within liver development [mutant phenotype: PMID 11311163]
- Nodal acts causally upstream of or within trophectodermal cell differentiation (results in acquisition of features of trophoblast cell) [direct assay: PMID 11456449]
- Nodal acts causally upstream of or within cell fate commitment [mutant phenotype: PMID 12842913]
- Nodal acts causally upstream of or within negative regulation of cell differentiation [direct assay: PMID 11456449]
- Nodal acts causally upstream of or within gastrulation with mouth forming second [mutant phenotype: PMID 14607953]
- Nodal acts causally upstream of or within anterior/posterior pattern specification (occurs in epiblast) [mutant phenotype: PMID 15302604]
- Nodal acts causally upstream of or within polarity specification of proximal/distal axis [mutant phenotype: PMID 14511481]
- Nodal acts causally upstream of or within gastrulation [mutant phenotype: PMID 11311163]
- Nodal acts causally upstream of or within left lung morphogenesis [mutant phenotype: PMID 11311163]
- Nodal acts causally upstream of or within negative regulation of transcription by RNA polymerase II (occurs in trophoblast cell; input Itgam) [direct assay: PMID 11456449]
- Nodal acts causally upstream of or within cell migration (occurs in epiblast) [mutant phenotype: PMID 15302604]
- Nodal acts causally upstream of or within vasculature development [mutant phenotype: PMID 11311163]
- Nodal acts causally upstream of or within primitive streak formation [genetic interaction: PMID 21445260]
- Nodal acts causally upstream of or within heart looping [genetic interaction: PMID 16496285]
- Nodal acts causally upstream of or within regulation of gastrulation [genetic interaction: PMID 20040491]
- Nodal acts causally upstream of or within stem cell population maintenance (occurs in mural trophectoderm; acts on population of single fate stem cell) [genetic interaction: PMID 15505202]
- Nodal acts causally upstream of or within digestive tract morphogenesis [mutant phenotype: PMID 11311163]
- Nodal acts causally upstream of or within determination of left/right symmetry [direct assay: PMID 12654299]